Organism: Homo sapiens

Regulation collected from pathway and interaction resources:
NR1I2 (Nuclear receptor subfamily 1 group I member 2) induces transcription of [this gene product] [DoRothEA-A, ExTRI, HTRI, HTRIdb, NTNU.Curated, TRRUST, DoRothEA confidence A; PMID 19129222]

Intercellular roles and location: intracellular, receptor, transmembrane, transmembrane predicted

Target: CYP4F12
Identifier: Q9HCS2
Protein name: Cytochrome P450 4F12